# yhaONM

Organism: Bacillus subtilis 168
Source: DBTBS 4.1

Genes
Genes Synonyms Direction Genome position Function COG ID
yhaO
+ 1064846..1066072 COG0420L
yhaN
+ 1066077..1068968 COG4717S
yhaM
+ 1069042..1069986 COG3481R

Operon evidence: Genome analysis
Reference: Au N, et al. (2005)

Promoters

Binding factor Regulation Location Absolute position Binding seq.(cis-element) Experimental evidence
LexA Negative ND 1064778..1064801 TTGACAGAACGTGCATTCGCAAGA Au N, et al. (2005): GS AR DB

Terminator

Terminator sequence Absolute position Position from stop codon Free energy [kcal/mol] Downstream of
AAATAACTTAAAAAGGACTGATGCTGACATATTCAGCTCAGTCCTTTTTGATGCGTCTT
              >>>>>>>>>>>>>     <<<<<<<<<<<<
1069995..1070024
9..38
-20.8
yhaM
